((3R,4R)-4-(2H-1,3-benzodioxol-5-ylmethyl)-3-[(4-hydroxy-3-methoxyphenyl)methyl]oxolan-2-one (cpd32298) in ModelSEED biochemistry

formula C20H20O6, charge 0, mass 356.374; SMILES COc1cc(C[C@H]2C(=O)OC[C@@H]2Cc2ccc3c(c2)OCO3)ccc1O; InChIKey OCTZTNYFALPGHW-LSDHHAIUSA-N

Synonyms: (-)-pluviatolide; (3R,4R)-4-(1,3-benzodioxol-5-ylmethyl)-3-(4-hydroxy-3-methoxybenzyl)dihydrofuran-2(3H)-one; pluviatolide

MetaCyc CPD-17597; ChEBI 90896

Formed in:
- O2 + Matairesinol + Reduced flavin <=> 2 H2O + H+ + Flavin + ((3R,4R)-4-(2H-1,3-benzodioxol-5-ylmethyl)-3-[(4-hydroxy-3-methoxyphenyl)methyl]oxolan-2-one (rxn45933, EC 1.14.19.72)
- O2 + Matairesinol + reduced [NADPH--hemoprotein reductase] <=> 2 H2O + H+ + ((3R,4R)-4-(2H-1,3-benzodioxol-5-ylmethyl)-3-[(4-hydroxy-3-methoxyphenyl)methyl]oxolan-2-one + oxidized [NADPH--hemoprotein reductase] (rxn52744)
Consumed in:
- NADPH + O2 + H+ + ((3R,4R)-4-(2H-1,3-benzodioxol-5-ylmethyl)-3-[(4-hydroxy-3-methoxyphenyl)methyl]oxolan-2-one => 2 H2O + NADP + Hinokinin (rxn46705)
- S-Adenosyl-L-methionine + ((3R,4R)-4-(2H-1,3-benzodioxol-5-ylmethyl)-3-[(4-hydroxy-3-methoxyphenyl)methyl]oxolan-2-one <=> S-Adenosyl-homocysteine + H+ + (-)-5'-desmethoxy-yatein (rxn47609, EC 2.1.1.323)
- O2 + Reduced flavin + ((3R,4R)-4-(2H-1,3-benzodioxol-5-ylmethyl)-3-[(4-hydroxy-3-methoxyphenyl)methyl]oxolan-2-one <=> 2 H2O + H+ + Hinokinin + Flavin (rxn60032)